Ortholog: 3-O-acetylpapaveroxine carboxylesterase
KEGG ortholog K22097
Symbol: CXE1
EC: 3.1.1.105

Reactions catalysed:
* 3-O-Acetylpapaveroxine + H2O <=> Papaveroxine + Acetate (R11693)
* 4'-O-Desmethyl-3-O-acetylpapaveroxine + H2O <=> 4'-O-Desmethylpapaveroxine + Acetate (R11694)
* 3-O-Acetylpapaveroxine + H2O <=> Narcotine hemiacetal + Acetate (R12347)

Pathways:
* Isoquinoline alkaloid biosynthesis (map00950)
* Metabolic pathways (map01100)
* Biosynthesis of secondary metabolites (map01110)

Modules:
* Noscapine biosynthesis, (S)-reticuline => noscapine (M00946)

Functional classification:
* Enzymes > 3. Hydrolases > 3.1  Acting on ester bonds > 3.1.1  Carboxylic-ester hydrolases > 3.1.1.105  3-O-acetylpapaveroxine carboxylesterase

References:
* Winzer T et al. A Papaver somniferum 10-gene cluster for synthesis of the anticancer alkaloid noscapine. Science 336:1704-8 (2012) doi:10.1126/science.1220757
* Dang TT et al. Acetylation serves as a protective group in noscapine biosynthesis in opium poppy. Nat Chem Biol 11:104-6 (2015) doi:10.1038/nchembio.1717
